variant-surface-glycoprotein-1,2-didecanoyl-sn-phosphatidyl-inositol inositolphosphohydrolase
KEGG reaction R04459

[Equation]
Variant-surface-glycoprotein 1,2-dimyristyl-sn-phosphatidylinositol <=> Soluble variant-surface-glycoprotein + 1,2-Dimyristyl-sn-glycerol

[Compounds]
Soluble variant-surface-glycoprotein (C04342)
Variant-surface-glycoprotein 1,2-dimyristyl-sn-phosphatidylinositol (C04848, C89H159N3O53PR(C2H2NOR)n)
1,2-Dimyristyl-sn-glycerol (C16667, C31H60O5)

[Substrate-product pairs]
Variant-surface-glycoprotein 1,2-dimyristyl-sn-phosphatidylinositol / 1,2-Dimyristyl-sn-glycerol (RC00017)
Soluble variant-surface-glycoprotein / Variant-surface-glycoprotein 1,2-dimyristyl-sn-phosphatidylinositol (RC00915)

[Enzymes]
glycosylphosphatidylinositol diacylglycerol-lyase (EC 4.6.1.14)
